Pathway figure: Plin5, a New Target in Diabetic Cardiomyopathy
Paper: Plin5, a New Target in Diabetic Cardiomyopathy. Xiangning Cui, et al. Oxid Med Cell Longev. 2022;2022:2122856. PMC9060988, F2

Caption: The lipid metabolism mechanism of Plin5 in DC. In oxidized tissues and adipocytes, Plin5 mainly regulates fatty acid metabolism through the MAPK pathway, PGC-1 α/PPAR pathway, and PI3K pathway. In pancreatic cells, Plin5 interferes with the PI3K pathway, GPR40 signaling pathway, and IRS-1 phosphorylation pathway to achieve its effect on pancreatic cells. When FA metabolism is disturbed, Plin5 can reduce the microvascular damage, myocardial hypertrophy, myocardial fibrosis, apoptosis/proliferation caused by FA by coordinating the mechanism of mitochondrial damage, oxidative stress, inflammation, insulin resistance, and ER stress.
